# Adenylate Cyclase  (Adenylate cyclase 10, ADCY10, UniProt E1B9W6)

Organism: not recorded

## Reactions catalysed
Adenosine triphosphate => Pyrophosphate + cAMP

## Reactions it takes part in
Guanine nucleotide-binding protein alpha-beta-gamma + Guanosine diphosphate + Guanosine triphosphate + G protein-coupled receptor => Guanosine triphosphate + Guanosine diphosphate + Gαs + Adenylate Cyclase